chodl (ZFIN:ZDB-GENE-050417-36)
Organism: Danio rerio
Type: Gene Ontology causal activity model

Annotated activities:
- chodl acts causally upstream of or within positive regulation of axonogenesis [PMID 24067532]
- chodl acts causally upstream of or within axonogenesis [PMID 22457492]
- chodl acts causally upstream of or within motor neuron axon guidance [PMID 24067532]